Carotenoid biosynthesis in an organism that the file does not name
Subsystem of OptFlux repository model iCyh755, a genome-scale metabolic model of an organism that the file does not name. It holds 16 reactions and 6 genes.
The model file names no subsystems; reactions are grouped by the subsystem or pathway that their identifiers have in BiGG, VMH, KEGG or MetaCyc, so a group may be only a fragment of its pathway.

reaction | equation | compartment | EC | gene rule | PMID
Geranylgeranyl-diphosphate:geranylgeranyl-diphosphate | 2 Geranylgeranyl diphosphate => PPi + Prephytoene diphosphate | cytosol | 2.5.1.32 | Cyan8802_0309 | -
prephytoene diphosphate:geranylgeranyl-diphosphate | Prephytoene diphosphate => PPi + Phytoene | cytosol | 2.5.1.32 | Cyan8802_0309 | -
phytoene desaturase | NAD + Phytoene => NADH + H+ + Phytofluene | cytosol | - | Cyan8802_0308 | -
phytofluene desaturase | NAD + Phytofluene => NADH + H+ + zeta-Carotene | cytosol | - | Cyan8802_0308 | -
carotene desaturase (NADP+ dependent) | O2 + H+ + NADPH + zeta-Carotene => 2 H2O + NADP + Neurosporene | cytosol | 1.3.5.6, 1.3.99.26, 1.3.99.28 | Cyan8802_2686 | -
neurosporene desaturase (nadp dependent) | O2 + H+ + NADPH + Neurosporene => 2 H2O + NADP + Lycopene | cytosol | 1.3.5.6, 1.3.99.26, 1.3.99.30 | Cyan8802_2686 | -
rxn03646 | Lycopene => gamma-Carotene | cytosol | 5.5.1.19 | Cyan8802_1059 and Cyan8802_0567 | -
rxn07643 | 2 H+ + gamma-Carotene + 2 H2CO3 + GDP-L-fucose => H2O + 1.5 O2 + GDP + (2'S)-Deoxymyxol 2'-(2,4-di-O-methyl-alpha-L-fucoside) | cytosol | - | - | -
rxn07385 | 0.5 O2 + (2'S)-Deoxymyxol 2'-(2,4-di-O-methyl-alpha-L-fucoside) => (3R,2'S)-Myxol 2'-(2,4-di-O-methyl-alpha-L-fucoside) | cytosol | 1.14.13.- | Cyan8802_1650 | -
neurosporene desaturase | O2 + NADH + H+ + Neurosporene => 2 H2O + NAD + Lycopene | cytosol | 1.3.5.6, 1.3.99.26, 1.3.99.30 | Cyan8802_2686 | -
carotene desaturase | O2 + NADH + H+ + zeta-Carotene => 2 H2O + NAD + Neurosporene | cytosol | 1.3.5.6, 1.3.99.26, 1.3.99.28 | Cyan8802_2686 | -
phytofluene desaturase (nadp dependent) | NADP + Phytofluene => H+ + NADPH + zeta-Carotene | cytosol | - | Cyan8802_0308 | -
phytoene desaturase (nadp depedent) | NADP + Phytoene => H+ + NADPH + Phytofluene | cytosol | - | Cyan8802_0308 | -
beta-carotene hydroxylase | O2 + H+ + NADPH + beta-Carotene => H2O + NADP + beta-Cryptoxanthin | cytosol | 1.14.13.- | Cyan8802_1650 | -
beta-carotene hydroxylase | O2 + H+ + NADPH + beta-Cryptoxanthin => H2O + NADP + Zeaxanthin | cytosol | 1.14.13.- | Cyan8802_1650 | -
rxn03648 | beta-Carotene => Echinenone | cytosol | - | - | -

Genes: Cyan8802_0309, Cyan8802_1059, Cyan8802_0567, Cyan8802_1650, Cyan8802_0308, Cyan8802_2686